A compound

## Properties
* Formula: C45H60N4O14
* Exact mass: 880.4106
* Mol weight: 880.97

## Reactions
* 2 S-Adenosyl-L-methionine + Precorrin 6Y <=> 2 S-Adenosyl-L-homocysteine + this compound + CO2 (R05149, EC 2.1.1.132)
* this compound <=> Hydrogenobyrinate (R05177, EC 5.4.99.61)

## Pathways
* Porphyrin metabolism (map00860)
* Metabolic pathways (map01100)
* Biosynthesis of cofactors (map01240)

## Modules
* Cobalamin biosynthesis, aerobic, uroporphyrinogen III => precorrin 2 => cobyrinate a,c-diamide (M00925)

Name of this compound: Precorrin 8X
KEGG compound C06408
Also called: Precorrin 8; Precorrin-8X

## Cross-references
* PubChem: 8643
* ChEBI: 28629
* NIKKAJI: J2.763.156H
